Automatic matches of the figure's words to Homo sapiens gene names (unchecked): MAOB, MAOA, DDC, AFMID, AANAT, ASMT, KYNU, ACMSD, QPRT

Caption: Overview of the tryptophan metabolic pathway. The two most important branches of this pathway are the serotonin pathway and the kynurenine pathway. These have been marked by gray backgrounds. Metabolites are shown in ellipses, and directions of reactions are shown by arrows with the enzyme names next to them. Enzyme names are written in uppercase letters. Arrows without enzyme names are non-enzymatic reactions. Dotted arrows are reactions for which kinetic data were missing. The double vertical lines on the left hand side depict plasma membrane, and the bi-directional arrows crossing it show the transport of tryptophan and l-kynurenine. The names of the transporters are written next to the arrows. Fkyn, formyl-kynurenine; FAA, formyl-AA; Xanth, xanthurenic acid; Acms, 2-amino-3-carboxymuconate semialdehyde; Am6sa, 2-aminomuconate semialdehyde; Pic, picolinic acid; Cin, cinnabarinic acid; 5HTrp, 5-hydroxy-tryptophan; Trypta, tryptamine; MTrypta, methyl-tryptamine; MMTrypta, dimethyl-tryptamine; IndolAc, indole-3-acetaldoxime; 5HFKyn, 5-hydroxy-N-formylkynurenine; 5HKyn, 5-hydroxy-kynurenine; 5HKynN, 5-hydroxykynuramine; DHQuin, 4,6-dihydroxy-quinoline; 5HAc, 5-hydroxy-indoleacetaldehyde; F5Hkyn, formyl-5-hydroxykynurenamine; NMSer, N-methyl-serotonin; NAcSet, N-acetyl-serotonin; IndolP, indole-pyruvate. The abbreviations of the enyzmes are as follows: AFMID, arylformamidase; KYNU, kynureninase; ACMSD, 2-amino-3-carboxymuconate semialdehyde-decarboxylase; QPRT, quinolinic acid phosphoribosyltransferase; IL4I1, interleukin 4 induced 1; AANAT, arylalkylamine N-acetyltransferase; ASMT, acetylserotonin N-methyltransferase; MAOA/B, monoamine oxidase A/B; IMNT, tryptamine N-methyltransferase; WARS, tryptophanyl-aminoacyl-tRNA synthetase. The abbreviations of the transporters are: SLC7A5, large neutral amino acids transporter small subunit 1; SLC7A8, large neutral amino acids transporter small subunit 2.
Paper: Model of Tryptophan Metabolism, Readily Scalable Using Tissue-specific Gene Expression Data. Anne-Kristin Stavrum, et al. J Biol Chem. 2013 Nov 29;288(48):34555-34566. PMC3843069, F1
Pathway figure: Tryptophan metabolic pathway
